sodium arsenite (part 10 of 66)
Homo sapiens, Comparative Toxicogenomics Database, MeSH C017947

- [sodium arsenite results in increased abundance of Arsenic] which results in decreased expression of ATP6AP2 mRNA (PMID 39836092)
- [[sodium arsenite results in increased abundance of Arsenic] co-treated with [manganese chloride results in increased abundance of Manganese]] results in increased expression of ATP6V0A2 mRNA (PMID 39836092)
- [sodium arsenite results in increased abundance of Arsenic] which results in increased expression of ATP6V0A2 mRNA (PMID 39836092)
- [[sodium arsenite results in increased abundance of Arsenic] co-treated with [manganese chloride results in increased abundance of Manganese]] results in increased expression of ATP6V0B mRNA (PMID 39836092)
- [sodium arsenite results in increased abundance of Arsenic] which results in increased expression of ATP6V0B mRNA (PMID 39836092)
- [[sodium arsenite results in increased abundance of Arsenic] co-treated with [manganese chloride results in increased abundance of Manganese]] results in increased expression of ATP6V0C mRNA (PMID 39836092)
- [sodium arsenite results in increased abundance of Arsenic] which results in increased expression of ATP6V0C mRNA (PMID 39836092)
- [[sodium arsenite results in increased abundance of Arsenic] co-treated with [manganese chloride results in increased abundance of Manganese]] results in increased expression of ATP6V1E1 mRNA (PMID 39836092)
- [[sodium arsenite results in increased abundance of Arsenic] co-treated with [manganese chloride results in increased abundance of Manganese]] results in increased expression of ATP6V1G1 mRNA (PMID 39836092)
- [sodium arsenite results in increased abundance of Arsenic] which results in increased expression of ATP6V1G1 mRNA (PMID 39836092)
- [sodium arsenite co-treated with Tretinoin] results in increased expression of ATP6V1G2 protein (PMID 39571964)
- [[sodium arsenite results in increased abundance of Arsenic] co-treated with [manganese chloride results in increased abundance of Manganese]] results in increased expression of ATP6V1H mRNA (PMID 39836092)
- [sodium arsenite results in increased abundance of Arsenic] which results in increased expression of ATP6V1H mRNA (PMID 39836092)
- [[sodium arsenite results in increased abundance of Arsenic] co-treated with [manganese chloride results in increased abundance of Manganese]] results in decreased expression of ATP8B3 mRNA (PMID 39836092)
- [sodium arsenite results in increased abundance of Arsenic] which results in decreased expression of ATP8B3 mRNA (PMID 39836092)
- [sodium arsenite results in increased abundance of Arsenic] which results in decreased expression of ATP9B mRNA (PMID 39836092)
- [[sodium arsenite results in increased abundance of Arsenic] co-treated with [manganese chloride results in increased abundance of Manganese]] results in decreased expression of ATRAID mRNA (PMID 39836092)
- [sodium arsenite results in increased abundance of Arsenic] which results in decreased expression of ATRAID mRNA (PMID 39836092)
- sodium arsenite promotes the reaction [ATRX protein binds to CAPRIN1 protein] (PMID 33939924)
- [[sodium arsenite results in increased abundance of Arsenic] co-treated with [manganese chloride results in increased abundance of Manganese]] results in decreased expression of ATXN1 mRNA (PMID 39836092)
- [[sodium arsenite results in increased abundance of Arsenic] co-treated with [manganese chloride results in increased abundance of Manganese]] results in decreased expression of ATXN10 mRNA (PMID 39836092)
- [sodium arsenite results in increased abundance of Arsenic] which results in decreased expression of ATXN10 mRNA (PMID 39836092)
- DDX1 protein affects the reaction [sodium arsenite results in increased expression of ATXN2 mRNA] (PMID 38096740)
- sodium arsenite promotes the reaction [DDX1 protein binds to ATXN2 mRNA] (PMID 38096740)
- [sodium arsenite results in increased abundance of Arsenic] which results in increased expression of ATXN2 mRNA (PMID 39836092)
- [sodium arsenite results in increased abundance of Arsenic] which results in increased expression of ATXN7 mRNA (PMID 39836092)
- AZD 1152-HQPA inhibits the reaction [sodium arsenite results in increased phosphorylation of AURKA protein] (PMID 27106762)
- [[sodium arsenite results in increased abundance of Arsenic] co-treated with [manganese chloride results in increased abundance of Manganese]] results in increased expression of AURKAIP1 mRNA (PMID 39836092)
- AZD 1152-HQPA inhibits the reaction [sodium arsenite results in increased phosphorylation of AURKB protein] (PMID 27106762)
- [[sodium arsenite results in increased abundance of Arsenic] co-treated with [manganese chloride results in increased abundance of Manganese]] results in decreased expression of AURKB mRNA (PMID 39836092)
- [sodium arsenite results in increased abundance of Arsenic] which results in decreased expression of AURKB mRNA (PMID 39836092)
- [sodium arsenite results in increased abundance of Arsenic] which results in increased expression of AVEN mRNA (PMID 39836092)
- [sodium arsenite results in increased abundance of Arsenic] which results in increased expression of AXIN2 mRNA (PMID 39818140)
- [sodium arsenite results in increased abundance of Arsenic] which results in decreased expression of B2M mRNA (PMID 39836092)
- [[sodium arsenite results in increased abundance of Arsenic] co-treated with [manganese chloride results in increased abundance of Manganese]] results in increased expression of B3GALNT1 mRNA (PMID 39836092)
- [sodium arsenite results in increased abundance of Arsenic] which results in increased expression of B3GALNT1 mRNA (PMID 39836092)
- [[sodium arsenite results in increased abundance of Arsenic] co-treated with [manganese chloride results in increased abundance of Manganese]] results in decreased expression of B3GALT2 mRNA (PMID 39836092)
- [sodium arsenite results in increased abundance of Arsenic] which results in decreased expression of B3GALT2 mRNA (PMID 39836092)
- [sodium arsenite results in increased abundance of Arsenic] which results in increased expression of B3GNT5 mRNA (PMID 39836092)
- [sodium arsenite co-treated with Tretinoin] results in decreased expression of B4GALNT1 protein (PMID 39571964)
- [sodium arsenite results in increased abundance of Arsenic] which results in increased expression of B4GALNT1 mRNA (PMID 39836092)
- [sodium arsenite results in increased abundance of Arsenic] which results in decreased expression of B4GALT2 mRNA (PMID 39836092)
- [[sodium arsenite results in increased abundance of Arsenic] co-treated with [manganese chloride results in increased abundance of Manganese]] results in increased expression of B4GALT3 mRNA (PMID 39836092)
- [[sodium arsenite results in increased abundance of Arsenic] co-treated with [manganese chloride results in increased abundance of Manganese]] results in increased expression of B4GALT7 mRNA (PMID 39836092)
- [sodium arsenite results in increased abundance of Arsenic] which results in decreased expression of B4GAT1 mRNA (PMID 39836092)
- [[sodium arsenite results in increased abundance of Arsenic] co-treated with [manganese chloride results in increased abundance of Manganese]] results in decreased expression of B9D1 mRNA (PMID 39836092)
- [sodium arsenite results in increased abundance of Arsenic] which results in decreased expression of B9D1 mRNA (PMID 39836092)
- [sodium arsenite co-treated with Tretinoin] results in decreased expression of BABAM1 protein (PMID 39571964)
- sodium arsenite inhibits the reaction [BACH1 protein binds to HMOX1 enhancer] (PMID 20083128)
- [sodium arsenite results in increased abundance of Arsenic] which results in increased expression of BACH1 mRNA (PMID 33434570)
- pterostilbene inhibits the reaction [sodium arsenite results in increased expression of BAD protein] (PMID 31139082)
- [sodium arsenite results in increased abundance of Arsenic] which results in increased expression of BAD mRNA (PMID 39836092)
- [sodium arsenite co-treated with Cadmium Chloride co-treated with chromic oxide co-treated with chromous chloride co-treated with lead acetate] results in decreased expression of BAG1 mRNA (PMID 12634122)
- [[sodium arsenite results in increased abundance of Arsenic] co-treated with [manganese chloride results in increased abundance of Manganese]] results in increased expression of BAG2 mRNA (PMID 39836092)
- [sodium arsenite results in increased abundance of Arsenic] which results in increased expression of BAG2 mRNA (PMID 39836092)
- [sodium arsenite co-treated with lead acetate] results in increased expression of BAG3 protein (PMID 38072110)
- [[sodium arsenite results in increased abundance of Arsenic] co-treated with [manganese chloride results in increased abundance of Manganese]] results in increased expression of BAG3 mRNA (PMID 39836092)
- [sodium arsenite results in increased abundance of Arsenic] which results in increased expression of BAG3 mRNA (PMID 39836092)
- [[sodium arsenite results in increased abundance of Arsenic] co-treated with [manganese chloride results in increased abundance of Manganese]] results in increased expression of BAHD1 mRNA (PMID 39836092)
- [[sodium arsenite results in increased abundance of Arsenic] co-treated with [manganese chloride results in increased abundance of Manganese]] results in decreased expression of BAMBI mRNA (PMID 39836092)
- [sodium arsenite results in increased abundance of Arsenic] which results in decreased expression of BAMBI mRNA (PMID 39836092)
- [[sodium arsenite results in increased abundance of Arsenic] co-treated with [manganese chloride results in increased abundance of Manganese]] results in decreased expression of BARD1 mRNA (PMID 39836092)
- [sodium arsenite results in increased abundance of Arsenic] which results in decreased expression of BARD1 mRNA (PMID 39836092)
- [sodium arsenite results in increased abundance of arsenite] which results in decreased expression of BARX2 mRNA (PMID 32076005)
- MIR191 mRNA promotes the reaction [sodium arsenite results in decreased expression of BASP1 protein] (PMID 29277653)
- [Oligodeoxyribonucleotides, Antisense results in decreased expression of EPAS1 protein] inhibits the reaction [sodium arsenite results in decreased expression of BASP1 protein] (PMID 30090327)
- [sodium arsenite results in increased abundance of Arsenic] which results in decreased expression of BASP1 mRNA (PMID 39836092)
- [[sodium arsenite results in increased abundance of Arsenic] co-treated with [manganese chloride results in increased abundance of Manganese]] results in increased expression of BATF3 mRNA (PMID 39836092)
- [sodium arsenite results in increased abundance of Arsenic] which results in increased expression of BATF3 mRNA (PMID 39836092)
- 2-(2-amino-3-methoxyphenyl)-4H-1-benzopyran-4-one inhibits the reaction [sodium arsenite results in increased expression of BAX mRNA] (PMID 35142421)
- 2-(2-amino-3-methoxyphenyl)-4H-1-benzopyran-4-one inhibits the reaction [sodium arsenite results in increased expression of BAX protein] (PMID 35142421)
- 2-tert-butylhydroquinone inhibits the reaction [sodium arsenite results in increased expression of BAX protein] (PMID 26878773)
- BNIP3L protein affects the reaction [sodium arsenite results in increased cleavage of BAX protein] (PMID 34861471)
- calpeptin inhibits the reaction [sodium arsenite results in increased cleavage of BAX protein] (PMID 34861471)
- daphnetin inhibits the reaction [sodium arsenite results in increased expression of BAX protein] (PMID 30738023)
- ELK1 mutant form inhibits the reaction [sodium arsenite results in increased expression of BAX protein] (PMID 21642427)
- HTS 466284 inhibits the reaction [sodium arsenite results in increased expression of BAX mRNA] (PMID 35142421)
- HTS 466284 inhibits the reaction [sodium arsenite results in increased expression of BAX protein] (PMID 35142421)
- Lapatinib inhibits the reaction [sodium arsenite results in decreased expression of BAX protein] (PMID 32890875)
- Lithium inhibits the reaction [sodium arsenite affects the localization of BAX protein] (PMID 17849503)
- Lithium inhibits the reaction [sodium arsenite promotes the reaction [BAX protein binds to BAX protein]] (PMID 17849503)
- monoisoamyl-2,3-dimercaptosuccinate inhibits the reaction [sodium arsenite results in increased expression of BAX mRNA] (PMID 19615344)
- NFE2L2 protein affects the reaction [sodium arsenite results in decreased expression of BAX protein] (PMID 33261869)
- pterostilbene inhibits the reaction [sodium arsenite results in increased expression of BAX protein] (PMID 31139082)
- pyrazolanthrone inhibits the reaction [sodium arsenite results in increased cleavage of BAX protein] (PMID 34861471)
- SB 203580 inhibits the reaction [Lapatinib inhibits the reaction [sodium arsenite results in decreased expression of BAX protein]] (PMID 32890875)
- SB 216763 inhibits the reaction [sodium arsenite affects the localization of BAX protein] (PMID 17849503)
- SB 216763 inhibits the reaction [sodium arsenite promotes the reaction [BAX protein binds to BAX protein]] (PMID 17849503)
- sodium arsenite promotes the reaction [BAX protein binds to BAX protein] (PMID 17849503)
- [[sodium arsenite results in increased abundance of Arsenic] co-treated with [manganese chloride results in increased abundance of Manganese]] results in increased expression of BAX mRNA (PMID 39836092)
- [[sodium arsenite results in increased abundance of Arsenic] which co-treated with Benzo(a)pyrene] results in decreased expression of BAX protein (PMID 32802178)
- [sodium arsenite results in increased abundance of Arsenic] which results in increased expression of BAX mRNA (PMID 39836092)
- SQSTM1 protein affects the reaction [sodium arsenite results in increased cleavage of BAX protein] (PMID 34861471)
- tetramethylpyrazine inhibits the reaction [sodium arsenite results in increased expression of BAX protein] (PMID 26404762)
- TGFB1 protein promotes the reaction [sodium arsenite results in increased expression of BAX mRNA] (PMID 35142421)
- TGFB1 protein promotes the reaction [sodium arsenite results in increased expression of BAX protein] (PMID 35142421)
- [sodium arsenite results in increased abundance of Arsenic] which results in increased expression of BAZ1A mRNA (PMID 39836092)
- MCL1 protein promotes the reaction [[[sodium arsenite results in increased abundance of Arsenic] which co-treated with Benzo(a)pyrene] results in decreased expression of BBC3 protein] (PMID 32802178)
- sodium arsenite promotes the reaction [BBC3 protein binds to BCL2L1 protein] (PMID 34798143)
- [[sodium arsenite results in increased abundance of Arsenic] which co-treated with Benzo(a)pyrene] results in decreased expression of BBC3 protein (PMID 32802178)
- [sodium arsenite results in increased abundance of Arsenic] which results in decreased expression of BBS2 mRNA (PMID 39836092)
- [[sodium arsenite results in increased abundance of Arsenic] co-treated with [manganese chloride results in increased abundance of Manganese]] results in decreased expression of BBS4 mRNA (PMID 39836092)
- [[sodium arsenite results in increased abundance of Arsenic] co-treated with [manganese chloride results in increased abundance of Manganese]] results in decreased expression of BCAM mRNA (PMID 39836092)
- [sodium arsenite results in increased abundance of Arsenic] which results in decreased expression of BCAM mRNA (PMID 39836092)
- [sodium arsenite results in increased abundance of Arsenic] which results in increased expression of BCAR1 mRNA (PMID 39836092)
- [[sodium arsenite results in increased abundance of Arsenic] co-treated with [manganese chloride results in increased abundance of Manganese]] results in increased expression of BCAS2 mRNA (PMID 39836092)
- [sodium arsenite results in increased abundance of Arsenic] which results in increased expression of BCAS2 mRNA (PMID 39836092)
- [sodium arsenite results in increased abundance of Arsenic] which results in increased expression of BCAT1 mRNA (PMID 39836092)
- [sodium arsenite results in increased abundance of Arsenic] which results in decreased expression of BCAT2 mRNA (PMID 39836092)
- [sodium arsenite results in increased abundance of Arsenic] which results in increased expression of BCCIP mRNA (PMID 39836092)
- [sodium arsenite co-treated with lead acetate] results in decreased expression of BCL10 protein (PMID 38072110)
- 2-(2-amino-3-methoxyphenyl)-4H-1-benzopyran-4-one inhibits the reaction [sodium arsenite results in decreased expression of BCL2 mRNA] (PMID 35142421)
- 2-(2-amino-3-methoxyphenyl)-4H-1-benzopyran-4-one inhibits the reaction [sodium arsenite results in decreased expression of BCL2 protein] (PMID 35142421)
- 2-tert-butylhydroquinone inhibits the reaction [sodium arsenite results in decreased expression of BCL2 protein] (PMID 26878773)
- Acetylcysteine inhibits the reaction [[sodium arsenite co-treated with Vitamin K 3] results in decreased expression of BCL2 protein] (PMID 19082730)
- AKT activator SC79 inhibits the reaction [Lapatinib inhibits the reaction [sodium arsenite results in decreased expression of BCL2 protein]] (PMID 32890875)
- AKT activator SC79 inhibits the reaction [Lapatinib inhibits the reaction [sodium arsenite results in increased expression of BCL2 protein]] (PMID 32890875)
- Curcumin promotes the reaction [sodium arsenite results in decreased expression of BCL2 protein] (PMID 34758851)
- daphnetin inhibits the reaction [sodium arsenite results in decreased expression of BCL2 protein] (PMID 30738023)
- HTS 466284 inhibits the reaction [sodium arsenite results in decreased expression of BCL2 mRNA] (PMID 35142421)
- HTS 466284 inhibits the reaction [sodium arsenite results in decreased expression of BCL2 protein] (PMID 35142421)
- Lapatinib inhibits the reaction [sodium arsenite results in increased expression of BCL2 protein] (PMID 32890875)
- monoisoamyl-2,3-dimercaptosuccinate inhibits the reaction [sodium arsenite results in decreased expression of BCL2 mRNA] (PMID 19615344)
- NFE2L2 protein affects the reaction [Curcumin promotes the reaction [sodium arsenite results in decreased expression of BCL2 protein]] (PMID 34758851)
- NFE2L2 protein affects the reaction [sodium arsenite results in increased expression of BCL2 protein] (PMID 33261869)
- pterostilbene inhibits the reaction [sodium arsenite results in decreased expression of BCL2 protein] (PMID 31139082)
- Roscovitine inhibits the reaction [sodium arsenite results in increased phosphorylation of BCL2 protein] (PMID 18501396)
- SB 203580 inhibits the reaction [Lapatinib inhibits the reaction [sodium arsenite results in increased expression of BCL2 protein]] (PMID 32890875)
- [sodium arsenite co-treated with Vitamin K 3] results in decreased expression of BCL2 protein (PMID 19082730)
- STAT3 protein promotes the reaction [sodium arsenite results in increased expression of BCL2 protein] (PMID 28444938)
- TGFB1 protein inhibits the reaction [sodium arsenite results in decreased expression of BCL2 mRNA] (PMID 35142421)
- TGFB1 protein inhibits the reaction [sodium arsenite results in decreased expression of BCL2 protein] (PMID 35142421)
- LCN2 mutant form inhibits the reaction [sodium arsenite results in increased expression of BCL2L1 mRNA] (PMID 24570342)
- pterostilbene inhibits the reaction [sodium arsenite results in decreased expression of BCL2L1 protein] (PMID 31139082)
- [[sodium arsenite results in increased abundance of Arsenic] which co-treated with Benzo(a)pyrene] results in increased expression of BCL2L1 protein (PMID 32802178)
- [sodium arsenite results in increased abundance of Arsenic] which results in decreased expression of BCL2L1 mRNA (PMID 33921748)
- [sodium arsenite results in increased abundance of Arsenic] which results in decreased expression of BCL2L1 protein (PMID 33921748)
- tetramethylpyrazine inhibits the reaction [sodium arsenite results in decreased expression of BCL2L1 protein] (PMID 26404762)
- [[sodium arsenite results in increased abundance of Arsenic] co-treated with [manganese chloride results in increased abundance of Manganese]] results in decreased expression of BCL2L14 mRNA (PMID 39836092)
- [sodium arsenite results in increased abundance of Arsenic] which results in decreased expression of BCL2L14 mRNA (PMID 39836092)
- MIR2909 mRNA affects the reaction [sodium arsenite results in increased expression of BCL3 protein] (PMID 23562784)
- sodium arsenite promotes the reaction [NFKB2 protein binds to BCL3 protein] (PMID 20420878)
- sodium arsenite promotes the reaction [[NFKB2 protein binds to BCL3 protein] which results in increased expression of CCND1 protein] (PMID 20420878)
- [[sodium arsenite results in increased abundance of Arsenic] co-treated with [manganese chloride results in increased abundance of Manganese]] results in increased expression of BCL9 mRNA (PMID 39836092)
- [sodium arsenite results in increased abundance of Arsenic] which results in increased expression of BCL9 mRNA (PMID 39836092)
- [[sodium arsenite results in increased abundance of Arsenic] co-treated with [manganese chloride results in increased abundance of Manganese]] results in decreased expression of BCL9L mRNA (PMID 39836092)
- [[sodium arsenite results in increased abundance of Arsenic] co-treated with [manganese chloride results in increased abundance of Manganese]] results in decreased expression of BCOR mRNA (PMID 39836092)
- [sodium arsenite results in increased abundance of Arsenic] which results in decreased expression of BCOR mRNA (PMID 39836092)
- [sodium arsenite results in increased abundance of Arsenic] which results in increased expression of BDH1 mRNA (PMID 39836092)
- [sodium arsenite co-treated with Tretinoin] results in decreased expression of BDH2 protein (PMID 39571964)
- [sodium arsenite results in increased abundance of Arsenic] which results in decreased expression of BDNF mRNA (PMID 39836092)
- bafilomycin A1 inhibits the reaction [[sodium arsenite results in increased abundance of Arsenic] which results in increased expression of BECN1 protein] (PMID 32645460)
- BECN1 gene mutant form promotes the reaction [sodium arsenite results in increased abundance of Reactive Oxygen Species] (PMID 22869613)
- Decitabine inhibits the reaction [sodium arsenite results in increased expression of BECN1 protein] (PMID 19577553)
- MIR21 mRNA affects the reaction [sodium arsenite results in increased expression of BECN1 protein] (PMID 27107786)
- PTEN protein affects the reaction [MIR21 mRNA affects the reaction [sodium arsenite results in increased expression of BECN1 protein]] (PMID 27107786)
- PTEN protein affects the reaction [sodium arsenite results in increased expression of BECN1 protein] (PMID 27107786)
- [sodium arsenite co-treated with tetrandrine] results in increased expression of BECN1 protein (PMID 30123091)
- [sodium arsenite results in increased abundance of Arsenic] which results in increased expression of BECN1 protein (PMID 32645460)
- U 0126 inhibits the reaction [sodium arsenite results in increased expression of BECN1 protein] (PMID 19577553, 27107786)
- [sodium arsenite results in increased abundance of Arsenic] which results in decreased expression of BET1 mRNA (PMID 39836092)
- [[sodium arsenite results in increased abundance of Arsenic] co-treated with [manganese chloride results in increased abundance of Manganese]] results in decreased expression of BGN mRNA (PMID 39836092)
- [sodium arsenite results in increased abundance of Arsenic] which results in decreased expression of BGN mRNA (PMID 39836092)
- [[sodium arsenite results in increased abundance of Arsenic] co-treated with [manganese chloride results in increased abundance of Manganese]] results in decreased expression of BHLHE40 mRNA (PMID 39836092)
- [sodium arsenite results in increased abundance of Arsenic] which results in decreased expression of BHLHE40 mRNA (PMID 39836092)
- [sodium arsenite results in increased abundance of arsenite] which results in decreased expression of BHLHE40 mRNA (PMID 32076005)
- [sodium arsenite results in increased abundance of Arsenic] which results in decreased expression of BICC1 mRNA (PMID 39836092)
- [sodium arsenite results in increased abundance of Arsenic] which results in decreased expression of BICRAL mRNA (PMID 39836092)
- [delphinidin results in increased susceptibility to sodium arsenite] which results in decreased expression of BID protein (PMID 30125548)
- [[sodium arsenite results in increased abundance of Arsenic] co-treated with [manganese chloride results in increased abundance of Manganese]] results in increased expression of BID mRNA (PMID 39836092)
- [sodium arsenite results in increased abundance of Arsenic] which results in increased expression of BID mRNA (PMID 39836092)
- sodium arsenite promotes the reaction [BIN3 protein binds to CAPRIN1 protein] (PMID 33939924)
- [[sodium arsenite results in increased abundance of Arsenic] co-treated with [manganese chloride results in increased abundance of Manganese]] results in increased expression of BIRC3 mRNA (PMID 39836092)
- [sodium arsenite results in increased abundance of Arsenic] which results in increased expression of BIRC3 mRNA (PMID 39836092)
- monoisoamyl-2,3-dimercaptosuccinate inhibits the reaction [sodium arsenite results in increased expression of BIRC5 protein] (PMID 32474354)
- pyrazolanthrone inhibits the reaction [sodium arsenite results in decreased expression of BIRC5 mRNA] (PMID 22706169)
- pyrazolanthrone inhibits the reaction [sodium arsenite results in decreased expression of BIRC5 protein] (PMID 22706169)
- RELA mutant form inhibits the reaction [sodium arsenite results in increased expression of BIRC5 mRNA] (PMID 22706169)
- RELA mutant form inhibits the reaction [sodium arsenite results in increased expression of BIRC5 protein] (PMID 22706169)
- [sodium arsenite results in decreased expression of BIRC5] which results in increased activity of CASP3 protein (PMID 16497974)
- TP53 mutant form inhibits the reaction [sodium arsenite results in decreased expression of BIRC5 protein] (PMID 22706169)
- U 0126 inhibits the reaction [sodium arsenite results in increased expression of BIRC5 mRNA] (PMID 22706169)
- U 0126 inhibits the reaction [sodium arsenite results in increased expression of BIRC5 protein] (PMID 22706169)
- [sodium arsenite results in increased abundance of Arsenic] which results in decreased expression of BIRC6 mRNA (PMID 39836092)
- [[sodium arsenite results in increased abundance of Arsenic] co-treated with [manganese chloride results in increased abundance of Manganese]] results in decreased expression of BLCAP mRNA (PMID 39836092)
- [sodium arsenite results in increased abundance of Arsenic] which results in decreased expression of BLCAP mRNA (PMID 39836092)
- [[sodium arsenite results in increased abundance of Arsenic] co-treated with [manganese chloride results in increased abundance of Manganese]] results in decreased expression of BLM mRNA (PMID 39836092)
- [sodium arsenite results in increased abundance of Arsenic] which results in decreased expression of BLNK mRNA (PMID 39836092)
- [sodium arsenite results in increased abundance of Arsenic] which results in increased expression of BLOC1S2 mRNA (PMID 39836092)
- [[sodium arsenite results in increased abundance of Arsenic] co-treated with [manganese chloride results in increased abundance of Manganese]] results in increased expression of BLOC1S3 mRNA (PMID 39836092)
- [sodium arsenite results in increased abundance of Arsenic] which results in increased expression of BLOC1S3 mRNA (PMID 39836092)
- [sodium arsenite results in increased abundance of Arsenic] which results in increased expression of BLOC1S6 mRNA (PMID 39836092)
- [sodium arsenite results in increased abundance of Arsenic] which results in decreased expression of BLTP1 mRNA (PMID 39836092)
- BLVRA protein affects the reaction [sodium arsenite results in increased expression of HMOX1 protein] (PMID 15741166)
- BLVRA protein affects the reaction [sodium arsenite results in increased expression of JUN mRNA] (PMID 15741166)
- BLVRA protein affects the susceptibility to sodium arsenite (PMID 15741166)
- BLVRA protein inhibits the reaction [sodium arsenite results in increased cleavage of PARP1 protein] (PMID 15741166)
- BLVRA protein inhibits the reaction [sodium arsenite results in increased expression of CYCS protein] (PMID 15741166)
- BLVRA protein inhibits the reaction [sodium arsenite results in increased expression of TNFRSF10B mRNA] (PMID 15741166)
- BLVRA protein inhibits the reaction [sodium arsenite results in increased expression of TNFSF10 protein] (PMID 15741166)
- [sodium arsenite results in increased abundance of Arsenic] which results in decreased expression of BLVRA mRNA (PMID 39836092)
- sodium arsenite results in increased phosphorylation of and results in increased activity of BLVRA protein (PMID 15741166)
- [sodium arsenite results in increased abundance of Arsenic] which results in increased expression of BLVRB mRNA (PMID 39836092)
- [[sodium arsenite results in increased abundance of Arsenic] co-treated with [manganese chloride results in increased abundance of Manganese]] results in increased expression of BMAL2 mRNA (PMID 39836092)
- [[sodium arsenite results in increased abundance of Arsenic] co-treated with [manganese chloride results in increased abundance of Manganese]] results in decreased expression of BMERB1 mRNA (PMID 39836092)
- [sodium arsenite results in increased abundance of Arsenic] which results in decreased expression of BMERB1 mRNA (PMID 39836092)
- EPAS1 mutant form inhibits the reaction [sodium arsenite results in increased expression of BMI1 protein] (PMID 22662215)
- MIR155 mRNA affects the reaction [sodium arsenite results in increased expression of BMI1 protein] (PMID 29240254)
- MIR155 mRNA inhibits the reaction [RELA protein affects the reaction [sodium arsenite results in increased expression of BMI1 protein]] (PMID 29240254)
